Reaction: Propionaldoxime <-> H2O + Propiononitrile (SABIO-RK)
MetaNetX Reaction: MNXR133007

Rhodococcus globerulus: Ammonia-lyases (EC 4.3.1), oxd (Q76EV4). Source: A gene cluster responsible for alkylaldoxime metabolism coexisting with nitrile hydratase and amidase in Rhodococcus globerulus A-4 (PMID 14556637).
  Propionaldoxime => Propiononitrile + H2O; recombinant; pH 7, 30 °C; Km(Propionaldoxime) 0.00513 M, Vmax/Km(Propionaldoxime) 0.0014 katal M^-1 g^-1, concentration(Propionaldoxime) 0.005 M, Vmax 7.167e-06 katal g^-1